Advancements in genetic engineering for enhanced Polyhydroxyalkanoates (PHA) production: a comprehensive review of metabolic pathway manipulation and gene deletion strategies
Advancements in genetic engineering for enhanced Polyhydroxyalkanoates (PHA) production: a comprehensive review of metabolic pathway manipulation and gene deletion strategies. Raghavendra Paduvari, et al. Bioengineered. 2025 Jan 30;16(1). PMC11784650, F2

Metabolic pathways involved in PHA biosynthesis
